ModelSEED biochemistry: EC 4.3.2

26 reactions.

rxn20954 | (-)-beta-curcumene synthase | Farnesyldiphosphate => PPi + (-)-beta-curcumene | EC 4.3.2.-; MetaCyc RXN-10598
rxn22471 | succinylo-toyocamycin phosphate lyase | 2-({5-cyano-7-[(1S,2S,3R,4R)-2,3-dihydroxy-4-[(phosphonatooxy)methyl]cyclopentyl]-3H,4H-pyrrolo[2,3-d]pyrimidin-4-yl}amino)butanedioate <=> Fumarate + toyocamycin phosphate | EC 4.3.2.-; MetaCyc RXN-12153
rxn23630 | RXN-13373.c | Farnesyldiphosphate <=> PPi + (+)-iso-italicene | EC 4.3.2.-; MetaCyc RXN-13373
rxn46469 | unnamed reaction | 4-(beta-D-ribofuranosyl)-N-succinylaminobenzene 5'-phosphate <=> Fumarate + 4-(beta-D-ribofuranosyl)aminobenzene-5'-phosphate | EC 4.3.2.-; MetaCyc RXN-15742
rxn00802 | 2-(Nomega-L-arginino)succinate arginine-lyase (fumarate-forming) | L-Argininosuccinate <=> L-Arginine + Fumarate | EC 4.3.2.1; dG'0 2.8 +/- 0.0 kcal/mol (openTECR); KEGG R01086; MetaCyc ARGSUCCINLYA-RXN; Rhea 24020, 24021, 24022, 24023; also called 2-(omega-N-L-arginino)succinate arginine-lyase (fumarate-forming); ARGSL; N-(L-Argininosuccinate) arginie-lyase; N-(L-argininosuccinate) arginine-lyase
rxn23778 | RXN-22.c | canavaninosuccinate <=> Fumarate + Canavanine | EC 4.3.2.1; MetaCyc RXN-22
rxn27716 | ARGSUCCINLYA-RXN.d | L-Argininosuccinate <=> L-Arginine + Fumarate | EC 4.3.2.1; dG'0 2.8 +/- 0.0 kcal/mol (openTECR); KEGG R01086; MetaCyc ARGSUCCINLYA-RXN; Rhea 24020, 24021, 24022, 24023; also called 2-(Nomega-L-arginino)succinate arginine-lyase (fumarate-forming); 2-(omega-N-L-arginino)succinate arginine-lyase (fumarate-forming); ARGSL; N-(L-Argininosuccinate) arginie-lyase; obsolete duplicate of rxn00802
rxn28264 | RXN-22.d | canavaninosuccinate <=> Fumarate + Canavanine | EC 4.3.2.1; MetaCyc RXN-22; obsolete duplicate of rxn23778
rxn29990 | argininosuccinate lyase | N(omega)-(L-Arginino)succinate <=> L-Arginine + Fumarate | EC 4.3.2.1; BiGG ARG4, ARGSL
rxn33989 | Arginosuccinate Lyase | Arginosuccinate <=> Fumarate + Amino acid(Arg-) | EC 4.3.2.1; not balanced as written (CPDFORMERROR)
rxn00800 | N6-(1,2-dicarboxyethyl)AMP AMP-lyase (fumarate-forming) | Adenylosuccinate <=> AMP + Fumarate | EC 4.3.2.2; dG'0 3.0 +/- 0.2 kcal/mol (openTECR); KEGG R01083; MetaCyc AMPSYN-RXN; BiGG ADE13_2, ADSL1, ADSL1r; also called 6-N-(1,2-dicarboxyethyl)AMP AMP-lyase; 6-N-(1,2-dicarboxyethyl)AMP AMP-lyase (fumarate-forming); N6-(1,2-Dicarboxyethyl)AMP AMP-lyase; adenylosuccinase
rxn03136 | 1-(5'-Phosphoribosyl)-5-amino-4-(N-succinocarboxamide)-imidazole AMP-lyase | SAICAR <=> Fumarate + AICAR | EC 4.3.2.2; dG'0 3.7 +/- 0.0 kcal/mol (openTECR); KEGG R04559; MetaCyc AICARSYN-RXN; BiGG ADE13_1, ADSL2, ADSL2r; Rhea 23920, 23921, 23922, 23923; also called 1-(5'-Phosphoribosyl)-5-amino-4-(N-succinocarboxamide)-imidazole; 6-N-(1,2-dicarboxyethyl)AMP AMP-lyase; 6-N-(1,2-dicarboxyethyl)AMP AMP-lyase (fumarate-forming); AMP-lyase
rxn27691 | AICARSYN-RXN.d | SAICAR <=> Fumarate + AICAR | EC 4.3.2.2; dG'0 3.7 +/- 0.0 kcal/mol (openTECR); KEGG R04559; MetaCyc AICARSYN-RXN; BiGG ADE13_1, ADSL2, ADSL2r; Rhea 23920, 23921, 23922, 23923; also called 1-(5'-Phosphoribosyl)-5-amino-4-(N-succinocarboxamide)-imidazole; 1-(5'-Phosphoribosyl)-5-amino-4-(N-succinocarboxamide)-imidazole AMP-lyase; 6-N-(1,2-dicarboxyethyl)AMP AMP-lyase; 6-N-(1,2-dicarboxyethyl)AMP AMP-lyase (fumarate-forming); obsolete duplicate of rxn03136, rxn35572, rxn35698
rxn27708 | AMPSYN-RXN.d | Adenylosuccinate <=> AMP + Fumarate | EC 4.3.2.2; dG'0 3.0 +/- 0.2 kcal/mol (openTECR); KEGG R01083; MetaCyc AMPSYN-RXN; BiGG ADE13_2, ADSL1, ADSL1r; also called 6-N-(1,2-dicarboxyethyl)AMP AMP-lyase; 6-N-(1,2-dicarboxyethyl)AMP AMP-lyase (fumarate-forming); N6-(1,2-Dicarboxyethyl)AMP AMP-lyase; N6-(1,2-dicarboxyethyl)AMP AMP-lyase (fumarate-forming); obsolete duplicate of rxn00800
rxn35572 | Adenylosuccinate lyase | SAICAR <=> Fumarate + AICAR | EC 4.3.2.2; dG'0 3.7 +/- 0.0 kcal/mol (openTECR); KEGG R04559; MetaCyc AICARSYN-RXN; BiGG ADE13_1, ADSL2, ADSL2r; Rhea 23920, 23921, 23922, 23923; also called 1-(5'-Phosphoribosyl)-5-amino-4-(N-succinocarboxamide)-imidazole; 1-(5'-Phosphoribosyl)-5-amino-4-(N-succinocarboxamide)-imidazole AMP-lyase; 6-N-(1,2-dicarboxyethyl)AMP AMP-lyase; 6-N-(1,2-dicarboxyethyl)AMP AMP-lyase (fumarate-forming); obsolete duplicate of rxn03136, rxn27691, rxn35698
rxn35698 | 6-N-(1,2-dicarboxyethyl)AMP AMP-lyase | SAICAR <=> Fumarate + AICAR | EC 4.3.2.2; dG'0 3.7 +/- 0.0 kcal/mol (openTECR); KEGG R04559; MetaCyc AICARSYN-RXN; BiGG ADE13_1, ADSL2, ADSL2r; Rhea 23920, 23921, 23922, 23923; also called 1-(5'-Phosphoribosyl)-5-amino-4-(N-succinocarboxamide)-imidazole; 1-(5'-Phosphoribosyl)-5-amino-4-(N-succinocarboxamide)-imidazole AMP-lyase; 6-N-(1,2-dicarboxyethyl)AMP AMP-lyase (fumarate-forming); AMP-lyase; obsolete duplicate of rxn03136, rxn27691, rxn35572
rxn00562 | (S)-ureidoglycolate urea-lyase (glyoxylate-forming) | Ureidoglycolate <=> Glyoxalate + Urea | EC 4.3.2.3; dG'0 1.2 +/- 0.0 kcal/mol (openTECR); KEGG R00776; MetaCyc UREIDOGLYCOLATE-LYASE-RXN; Rhea 11304, 11305, 11306, 11307; also called (-)-Ureidoglycolate urea-lyase; (S)-ureidoglycolate urea-lyase; ureidoglycolase; ureidoglycolatase
rxn27429 | ureidoglycolase | Ureidoglycolate <=> Glyoxalate + Urea | EC 4.3.2.3; dG'0 1.2 +/- 0.0 kcal/mol (openTECR); KEGG R00776; MetaCyc UREIDOGLYCOLATE-LYASE-RXN; Rhea 11304, 11305, 11306, 11307; also called (-)-Ureidoglycolate urea-lyase; (S)-ureidoglycolate urea-lyase; (S)-ureidoglycolate urea-lyase (glyoxylate-forming); ureidoglycolatase; obsolete duplicate of rxn00562
rxn06284 | DNA-4,6-diamino-5-formamidopyrimidine C8-N9-lyase (cyclizing) | DNA 4,6-diamino-5-formamidopyrimidine <=> H2O + H+ + DNA adenine | EC 4.3.2.4; KEGG R02960
rxn11912 | R08403 | DNA 2,6-diamino-5-formamido-3,4-dihydro-4-oxopyrimidine <=> H2O + DNA containing guanine | EC 4.3.2.4; KEGG R08403
rxn20635 | purine imidazole-ring cyclase | DNA-46-Diamino-5-Formamidopyrimidine <=> H2O + DNA-Adenines | EC 4.3.2.4; MetaCyc PURINE-IMIDAZOLE-RING-CYCLASE-RXN; also called DNA-4,6-diamino-5-formamidopyrimidine 8-C,9-N-lyase (cyclizing; DNA-4,6-diamino-5-formamidopyrimidine 8-C,9-N-lyase (cyclizing); DNA-4,6-diamino-5-formamidopyrimidine C8-N9-lyase (cyclizing, DNA-adenine-forming); DNA-adenine-forming)
rxn06514 | Peptidylamidoglycolate peptidylamide-lyase | CPD-8528 <=> Glyoxalate + Peptidyl amide | EC 4.3.2.5, EC-4.3.2.5; MetaCyc PEPTIDYLAMIDOGLYCOLATE-LYASE-RXN; not balanced as written (MI:C:4/H:5/N:2/O:2/R:1)
rxn20515 | HGAD | peptidylamidoglycolate <=> Glyoxalate + H+ + Peptidyl amide | EC 4.3.2.5; MetaCyc PEPTIDYLAMIDOGLYCOLATE-LYASE-RXN; also called PAL; PGL; alpha-hydroxyglycine amidating dealkylase; peptidyl-alpha-hydroxyglycine alpha-amidating lyase; not balanced as written (MI:C:-2/H:1/O:-1/R:-1|CI:2)
rxn28948 | RXNQT-4304.c | GSH <=> Cys-Gly + 5-Oxoproline | EC 4.3.2.7; dG'0 -3.7 +/- 0.7 kcal/mol (eQuilibrator); MetaCyc RXN-19024; Rhea 47724, 47725, 47726, 47727
rxn47324 | unnamed reaction | epsilon-(gamma-L-glutamyl)-L-lysine <=> L-Lysine + 5-Oxoproline | EC 4.3.2.8; dG'0 -3.6 +/- 0.8 kcal/mol (eQuilibrator); MetaCyc RXN-19023; Rhea 16961, 16962, 16963, 16964
rxn42684 | unnamed reaction | 5-L-GLUTAMYL-L-AMINO-ACID <=> 5-Oxoproline + L-Amino-Acids | EC 4.3.2.9; MetaCyc GAMMA-GLUTAMYLCYCLOTRANSFERASE-RXN